Constitutive Signaling by Ligand-Responsive EGFR Cancer Variants

Organism: Homo sapiens
Source: Reactome R-HSA-1236382

Signaling by EGFR is frequently activated in cancer through activating mutations in the coding sequence of the EGFR gene, resulting in expression of a constitutively active mutant protein.
Epidermal growth factor receptor kinase domain mutants are present in ~16% of non-small-cell lung cancers (NSCLCs), but are also found in other cancer types, such as breast cancer, colorectal cancer, ovarian cancer and thyroid cancer. EGFR kinase domain mutants harbor activating mutations in exons 18-21 which code for the kinase domain (amino acids 712-979) . Small deletions, insertions or substitutions of amino acids within the kinase domain lock EGFR in its active conformation in which the enzyme can dimerize and undergo autophosphorylation spontaneously, without ligand binding (although ligand binding ability is preserved), and activate downstream signaling pathways that promote cell survival (Greulich et al. 2005, Zhang et al. 2006, Yun et al. 2007, Red Brewer et al. 2009).
Point mutations in the extracellular domain of EGFR are frequently found in glioblastoma. Similar to kinase domain mutations, point mutations in the extracellular domain result in constitutively active EGFR proteins that signal in the absence of ligands, but ligand binding ability and responsiveness are preserved (Lee et al. 2006).
EGFR kinase domain mutants need to maintain association with the chaperone heat shock protein 90 (HSP90) for proper functioning (Shimamura et al. 2005, Lavictoire et al. 2003). CDC37 is a co-chaperone of HSP90 that acts as a scaffold and regulator of interaction between HSP90 and its protein kinase clients. CDC37 is frequently over-expressed in cancers involving mutant kinases and acts as an oncogene (Roe et al. 2004, reviewed by Gray Jr. et al. 2008).
Over-expression of the wild-type EGFR or EGFR cancer mutants results in aberrant activation of downstream signaling cascades, namely RAS/RAF/MAP kinase signaling and PI3K/AKT signaling, and possibly signaling by PLCG1, which leads to increased cell proliferation and survival, providing selective advantage to cancer cells that harbor activating mutations in the EGFR gene (Sordella et al. 2004, Huang et al. 2007).
While growth factor activated wild-type EGFR is promptly down-regulated by internalization and degradation, cancer mutants of EGFR demonstrate prolonged activation (Lynch et al. 2004). Association of HSP90 with EGFR kinase domain mutants negatively affects CBL-mediated ubiquitination, possibly through decreasing the affinity of EGFR kinase domain mutants for phosphorylated CBL, so that CBL dissociates from the complex upon phosphorylation and cannot perform ubiquitination (Yang et al. 2006, Padron et al. 2007).
Various molecular therapeutics are being developed to target aberrantly activated EGFR in cancer. Non-covalent (reversible) small tyrosine kinase inhibitors (TKIs), such as gefitinib and erlotinib, selectively bind kinase domain of EGFR, competitively inhibiting ATP binding and subsequent autophosphorylation of EGFR dimers. EGFR kinase domain mutants sensitive to non-covalent TKIs exhibit greater affinity for TKIs than ATP compared with the wild-type EGFR protein, and are therefore preferential targets of non-covalent TKI therapeutics (Yun et al. 2007). EGFR proteins that harbor point mutations in the extracellular domain also show sensitivity to non-covalent tyrosine kinase inhibitors (Lee et al. 2006). EGFR kinase domain mutants harboring small insertions in exon 20 or a secondary T790M mutation are resistant to reversible TKIs (Balak et al. 2006) due to increased affinity for ATP (Yun et al. 2008), and are targets of covalent (irreversible) TKIs that form a covalent bond with EGFR cysteine residue C397. However, effective concentrations of covalent TKIs also inhibit wild-type EGFR, causing severe side effects (Zhou et al. 2009). Hence, covalent TKIs have not shown much promise in clinical trials (Reviewed by Pao and Chmielecki in 2010).
References, PMID: 17349580, 17646646, 18511936, 15284455, 16024644, 17085664, 17177598, 16777603, 19560417, 14718169, 17699773, 20033049, 11087732, 15118073, 16187797, 16969069, 12471035, 16849543

Parent pathway: Signaling by Ligand-Responsive EGFR Variants in Cancer

Steps, following the curated links (steps without a link are placed after those that make their inputs):

Step 1: Binding of ligand-responsive EGFR mutants to chaperoning proteins HSP90 and CDC37
Inputs: 2 HSP90 [cytosol] + 2 CDC37 homodimer [cytosol] + Ligand-responsive EGFR mutants [plasma membrane]
Outputs: Ligand-responsive EGFR mutants:HSP90:CDC37 [plasma membrane]
EGFR kinase domain mutants need continuous association with HSP90 chaperone protein for proper functioning. CDC37 is a co-chaperone of HSP90 that acts as a scaffold and regulator of interaction between HSP90 and its protein kinase clients. CDC37 binds a protein kinase through its N-terminal domain and HSP90 through its C-terminal domain, arresting ATP-ase activity of HSP90 and enabling the loading of a client kinase. CDC37 is frequently over-expressed in cancers involving mutant kinases and acts as an oncogene (reviewed by Gray Jr. et al. 2008). Association of EGFR extracellular domain point mutants with HSP90 chaperone has not been tested.
Where:
  HSP90 = complex of 2 HSP90AA1(2-732)
  CDC37 homodimer = complex of 2 CDC37
  Ligand-responsive EGFR mutants = any of Ligand-responsive EGFR mutants sensitive to non-covalent TKIs, Ligand-responsive EGFR mutants resistant to non-covalent TKIs
  Ligand-responsive EGFR mutants sensitive to non-covalent TKIs = any of EGFR L858R, EGFR G719S, EGFR E746_A750del, EGFR L747_P753>S, EGFR L861Q, EGFR G719A, EGFR G719C, EGFR E746_S752>V, EGFR E746_T751>A, EGFR L747_A750>P, EGFR L747_S752del, EGFR L747_T751del, EGFR L747_T751>P, EGFR A289D, EGFR A289T, EGFR A289V, EGFR G598V, EGFR R108K, EGFR T263P
  EGFR E746_A750del: with Deletion of residues 746 to 750
  EGFR L747_P753>S: with Replacement of residues 747 to 753 by S
  EGFR E746_S752>V: with Replacement of residues 746 to 752 by V
  EGFR E746_T751>A: with Replacement of residues 746 to 751 by A
  EGFR L747_A750>P: with Replacement of residues 747 to 750 by P
  EGFR L747_S752del: with Deletion of residues 747 to 752
  EGFR L747_T751del: with Deletion of residues 747 to 751
  EGFR L747_T751>P: with Replacement of residues 747 to 751 by P
  Ligand-responsive EGFR mutants resistant to non-covalent TKIs = any of EGFR E746_A750del;T790M, EGFR L858R;T790M, EGFR D770_N771insNPG, EGFR N771_H773dup, EGFR A767_V769dup, EGFR K739_I744dup
  EGFR E746_A750del;T790M: with Deletion of residues 746 to 750
  EGFR D770_N771insNPG: with Replacement of residues 770 to 771 by DNPGN
  EGFR N771_H773dup: with Insertion of residues 771 to 773 at 774 from UniProt:P00533 EGFR
  EGFR A767_V769dup: with Insertion of residues 767 to 769 at 770 from UniProt:P00533 EGFR
  EGFR K739_I744dup: with Insertion of residues 739 to 744 at 745 from UniProt:P00533 EGFR
  Ligand-responsive EGFR mutants:HSP90:CDC37 = any of Ligand-responsive EGFR mutants resistant to non-covalent TKIs:HSP90:CDC37, Ligand-responsive EGFR mutants sensitive to non-covalent TKIs:HSP90:CDC37
  Ligand-responsive EGFR mutants resistant to non-covalent TKIs:HSP90:CDC37 = complex of Ligand-responsive EGFR mutants resistant to non-covalent TKIs, HSP90, CDC37 homodimer
  Ligand-responsive EGFR mutants sensitive to non-covalent TKIs:HSP90:CDC37 = complex of HSP90, Ligand-responsive EGFR mutants sensitive to non-covalent TKIs, CDC37 homodimer
References, PMID: 14718169, 16024644, 16849543
Next: step 2, step 4

Step 2: Binding of EGF to ligand-responsive EGFR mutants
Inputs: Ligand-responsive EGFR mutants:HSP90:CDC37 [plasma membrane] + EGF [extracellular region]
Outputs: EGF:Ligand-responsive EGFR mutants:HSP90:CDC37 [plasma membrane]
Ligand-responsive EGFR mutants are able to bind EGF and exhibit increased activity in the presence of EGF.
Where:
  EGF:Ligand-responsive EGFR mutants:HSP90:CDC37 = any of EGF:Ligand-responsive EGFR mutants resistant to non-covalent TKIs:HSP90:CDC37, EGF:Ligand-responsive EGFR mutants sensitive to non-covalent TKIs:HSP90:CDC37
  EGF:Ligand-responsive EGFR mutants resistant to non-covalent TKIs:HSP90:CDC37 = complex of Ligand-responsive EGFR mutants resistant to non-covalent TKIs, HSP90, CDC37 homodimer, EGF
  EGF:Ligand-responsive EGFR mutants sensitive to non-covalent TKIs:HSP90:CDC37 = complex of HSP90, Ligand-responsive EGFR mutants sensitive to non-covalent TKIs, CDC37 homodimer, EGF
References, PMID: 16187797, 17177598
Next: step 3

Step 3: EGF-induced dimerization of ligand-responsive EGFR mutants
Inputs: 2 EGF:Ligand-responsive EGFR mutants:HSP90:CDC37
Outputs: EGF:Ligand-responsive EGFR mutants dimer
Compartment: plasma membrane
Although ligand-responsive EGFR mutants dimerize spontaneously, dimerization is increased in the presence of EGF.
Where:
  EGF:Ligand-responsive EGFR mutants dimer = complex of 2 EGF:Ligand-responsive EGFR mutants:HSP90:CDC37
References, PMID: 17349580, 16187797, 16777603, 19560417
Next: step 5, step 21

Step 4: Spontaneous dimerization of ligand-responsive EGFR mutants
Inputs: 2 Ligand-responsive EGFR mutants:HSP90:CDC37
Outputs: Ligand-responsive EGFR mutants dimer
Compartment: plasma membrane
EGFR ligand-responsive mutants dimerize spontaneously, without ligand binding, although ligand binding ability is preserved. This was experimentally demonstrated for EFGR L858R mutant and is presumed to happen in other constitutively active EGFR kinase domain mutants and EGFR extracellular domain point mutants.
Where:
  Ligand-responsive EGFR mutants dimer = complex of 2 Ligand-responsive EGFR mutants:HSP90:CDC37
References, PMID: 17349580, 16187797, 16777603, 19560417
Next: step 5, step 21

Step 5: Trans-autophosphorylation of activated ligand-responsive EGFR mutant dimers
Inputs: Active dimers of ligand-responsive EGFR mutants [plasma membrane] + 12 ATP [cytosol]
Outputs: 12 ADP [cytosol] + Ligand-responsive p-6Y-EGFR mutant dimers [plasma membrane]
Catalysed by: Active dimers of ligand-responsive EGFR mutants [plasma membrane], protein tyrosine kinase activity (EC 2.7.10.2)
The cytoplasmic domain of EGFR contains tyrosine, serine and threonine phosphorylation sites. Activation of ligand-responsive EGFR mutants through spontaneous or EGF-induced dimerization results in trans-autophosphorylation of 5 tyrosine residues (Y1016 i.e. Y992 in the mature protein, Y1092 i.e. Y1068 in the mature protein, Y1110 i.e. Y1086 in the mature protein,Y1172 i.e. Y1148 in the mature protein and Y1197 i.e. Y1173 in the mature protein), which enables constitutive receptor signaling as it provides specific binding sites for cytosolic target proteins involved in signal transduction (Zhang et al. 2006, Yun et al. 2007, Sordella et al. 2004, Lee et al. 2006). Tyrosine residue Y1069 i.e. Y1045 in the mature protein, involved in EGFR down-regulation, is usually phosphorylated in ligand-responsive EGFR mutants (Sordella et al. 2004, Lee et al. 2006). The exact phosphorylation pattern has not been examined for each mutant, but is assumed to closely follow, based on existing experimental evidence, the trans-autophosphorylation pattern of the wild-type EGFR.
Where:
  Active dimers of ligand-responsive EGFR mutants = any of EGF:Ligand-responsive EGFR mutants dimer, Ligand-responsive EGFR mutants dimer
  Ligand-responsive p-6Y-EGFR mutant dimers = any of Dimers of EGF:Ligand-responsive p-6Y-EGFR mutants, Dimers of ligand-responsive p-6Y-EGFR mutants
  Dimers of EGF:Ligand-responsive p-6Y-EGFR mutants = complex of 2 EGF:Ligand-responsive p-6Y-EGFR mutants:HSP90:CDC37
  EGF:Ligand-responsive p-6Y-EGFR mutants:HSP90:CDC37 = any of EGF:Ligand-responsive p-6Y-EGFR mutants resistant to non-covalent TKIs:HSP90:CDC37, EGF:Ligand-responsive p-6Y-EGFR mutants sensitive to non-covalent TKIs:HSP90:CDC37
  EGF:Ligand-responsive p-6Y-EGFR mutants resistant to non-covalent TKIs:HSP90:CDC37 = complex of HSP90, Ligand-responsive p-6Y-EGFR mutants resistant to non-covalent TKIs, CDC37 homodimer, EGF
  Ligand-responsive p-6Y-EGFR mutants resistant to non-covalent TKIs = any of p-6Y-EGFR E746_A750del;T790M, p-6Y-EGFR L858R;T790M, p-6Y-EGFR D770_N771insNPG, p-6Y-EGFR N771_H773dup, p-6Y-EGFR A767_V769dup, p-6Y-EGFR K739_I744dup
  p-6Y-EGFR E746_A750del;T790M: with O4'-phospho-L-tyrosine at 1092, O4'-phospho-L-tyrosine at 1172, O4'-phospho-L-tyrosine at 1197, O4'-phospho-L-tyrosine at 1110, O4'-phospho-L-tyrosine at 1016, O4'-phospho-L-tyrosine at 1069, Deletion of residues 746 to 750
  p-6Y-EGFR L858R;T790M: with O4'-phospho-L-tyrosine at 1092, O4'-phospho-L-tyrosine at 1172, O4'-phospho-L-tyrosine at 1197, O4'-phospho-L-tyrosine at 1110, O4'-phospho-L-tyrosine at 1016, O4'-phospho-L-tyrosine at 1069
  p-6Y-EGFR D770_N771insNPG: with O4'-phospho-L-tyrosine at 1069, O4'-phospho-L-tyrosine at 1092, O4'-phospho-L-tyrosine at 1110, O4'-phospho-L-tyrosine at 1172, O4'-phospho-L-tyrosine at 1197, O4'-phospho-L-tyrosine at 1016, Replacement of residues 770 to 771 by DNPGN
  p-6Y-EGFR N771_H773dup: with Insertion of residues 771 to 773 at 774 from UniProt:P00533 EGFR, O4'-phospho-L-tyrosine at 1069, O4'-phospho-L-tyrosine at 1092, O4'-phospho-L-tyrosine at 1110, O4'-phospho-L-tyrosine at 1172, O4'-phospho-L-tyrosine at 1197, O4'-phospho-L-tyrosine at 1016
  p-6Y-EGFR A767_V769dup: with Insertion of residues 767 to 769 at 770 from UniProt:P00533 EGFR, O4'-phospho-L-tyrosine at 1069, O4'-phospho-L-tyrosine at 1092, O4'-phospho-L-tyrosine at 1110, O4'-phospho-L-tyrosine at 1172, O4'-phospho-L-tyrosine at 1197, O4'-phospho-L-tyrosine at 1016
  p-6Y-EGFR K739_I744dup: with Insertion of residues 739 to 744 at 745 from UniProt:P00533 EGFR, O4'-phospho-L-tyrosine at 1069, O4'-phospho-L-tyrosine at 1092, O4'-phospho-L-tyrosine at 1110, O4'-phospho-L-tyrosine at 1172, O4'-phospho-L-tyrosine at 1197, O4'-phospho-L-tyrosine at 1016
  EGF:Ligand-responsive p-6Y-EGFR mutants sensitive to non-covalent TKIs:HSP90:CDC37 = complex of HSP90, CDC37 homodimer, Ligand-responsive p-6Y-EGFR mutants sensitive to non-covalent TKIs, EGF
  Ligand-responsive p-6Y-EGFR mutants sensitive to non-covalent TKIs = any of p-6Y-EGFR L858R, p-6Y-EGFR E746_A750del, p-6Y-EGFR G719S, p-6Y-EGFR L747_P753delinsS, p-6Y-EGFR L861Q, p-6Y-EGFR E746_S752delinsV, p-6Y-EGFR E746_T751delinsA, p-6Y-EGFR G719A, p-6Y-EGFR G719C, p-6Y-EGFR L747_A750delinsP, p-6Y-EGFR L747_S752del, p-6Y-EGFR L747_T751del, p-6Y-EGFR L747_T751delinsP, p-6Y-EGFR A289D, p-6Y-EGFR A289T, p-6Y-EGFR A289V, p-6Y-EGFR G598V, p-6Y-EGFR R108K, p-6Y-EGFR T263P
  p-6Y-EGFR L858R: with O4'-phospho-L-tyrosine at 1092, O4'-phospho-L-tyrosine at 1172, O4'-phospho-L-tyrosine at 1197, O4'-phospho-L-tyrosine at 1110, O4'-phospho-L-tyrosine at 1016, O4'-phospho-L-tyrosine at 1069
  p-6Y-EGFR E746_A750del: with O4'-phospho-L-tyrosine at 1092, O4'-phospho-L-tyrosine at 1172, O4'-phospho-L-tyrosine at 1197, O4'-phospho-L-tyrosine at 1110, O4'-phospho-L-tyrosine at 1016, O4'-phospho-L-tyrosine at 1069, Deletion of residues 746 to 750
  p-6Y-EGFR G719S: with O4'-phospho-L-tyrosine at 1092, O4'-phospho-L-tyrosine at 1172, O4'-phospho-L-tyrosine at 1197, O4'-phospho-L-tyrosine at 1110, O4'-phospho-L-tyrosine at 1016, O4'-phospho-L-tyrosine at 1069
  p-6Y-EGFR L747_P753delinsS: with O4'-phospho-L-tyrosine at 1069, O4'-phospho-L-tyrosine at 1092, O4'-phospho-L-tyrosine at 1110, O4'-phospho-L-tyrosine at 1172, O4'-phospho-L-tyrosine at 1197, O4'-phospho-L-tyrosine at 1016, Replacement of residues 747 to 753 by S
  p-6Y-EGFR L861Q: with O4'-phospho-L-tyrosine at 1092, O4'-phospho-L-tyrosine at 1172, O4'-phospho-L-tyrosine at 1197, O4'-phospho-L-tyrosine at 1110, O4'-phospho-L-tyrosine at 1016, O4'-phospho-L-tyrosine at 1069
  p-6Y-EGFR E746_S752delinsV: with O4'-phospho-L-tyrosine at 1069, O4'-phospho-L-tyrosine at 1092, O4'-phospho-L-tyrosine at 1110, O4'-phospho-L-tyrosine at 1172, O4'-phospho-L-tyrosine at 1197, O4'-phospho-L-tyrosine at 1016, Replacement of residues 746 to 752 by V
  p-6Y-EGFR E746_T751delinsA: with O4'-phospho-L-tyrosine at 1069, O4'-phospho-L-tyrosine at 1092, O4'-phospho-L-tyrosine at 1110, O4'-phospho-L-tyrosine at 1172, O4'-phospho-L-tyrosine at 1197, O4'-phospho-L-tyrosine at 1016, Replacement of residues 746 to 751 by A
  p-6Y-EGFR G719A: with O4'-phospho-L-tyrosine at 1092, O4'-phospho-L-tyrosine at 1172, O4'-phospho-L-tyrosine at 1197, O4'-phospho-L-tyrosine at 1110, O4'-phospho-L-tyrosine at 1016, O4'-phospho-L-tyrosine at 1069
  p-6Y-EGFR G719C: with O4'-phospho-L-tyrosine at 1092, O4'-phospho-L-tyrosine at 1172, O4'-phospho-L-tyrosine at 1197, O4'-phospho-L-tyrosine at 1110, O4'-phospho-L-tyrosine at 1016, O4'-phospho-L-tyrosine at 1069
  p-6Y-EGFR L747_A750delinsP: with O4'-phospho-L-tyrosine at 1069, O4'-phospho-L-tyrosine at 1092, O4'-phospho-L-tyrosine at 1110, O4'-phospho-L-tyrosine at 1172, O4'-phospho-L-tyrosine at 1197, O4'-phospho-L-tyrosine at 1016, Replacement of residues 747 to 750 by P
  p-6Y-EGFR L747_S752del: with O4'-phospho-L-tyrosine at 1069, O4'-phospho-L-tyrosine at 1092, O4'-phospho-L-tyrosine at 1110, O4'-phospho-L-tyrosine at 1172, O4'-phospho-L-tyrosine at 1197, O4'-phospho-L-tyrosine at 1016, Deletion of residues 747 to 752
  p-6Y-EGFR L747_T751del: with O4'-phospho-L-tyrosine at 1069, O4'-phospho-L-tyrosine at 1092, O4'-phospho-L-tyrosine at 1110, O4'-phospho-L-tyrosine at 1172, O4'-phospho-L-tyrosine at 1197, O4'-phospho-L-tyrosine at 1016, Deletion of residues 747 to 751
  p-6Y-EGFR L747_T751delinsP: with O4'-phospho-L-tyrosine at 1069, O4'-phospho-L-tyrosine at 1092, O4'-phospho-L-tyrosine at 1110, O4'-phospho-L-tyrosine at 1172, O4'-phospho-L-tyrosine at 1197, O4'-phospho-L-tyrosine at 1016, Replacement of residues 747 to 751 by P
  p-6Y-EGFR A289D: with O4'-phospho-L-tyrosine at 1016, O4'-phospho-L-tyrosine at 1069, O4'-phospho-L-tyrosine at 1092, O4'-phospho-L-tyrosine at 1110, O4'-phospho-L-tyrosine at 1172, O4'-phospho-L-tyrosine at 1197
  p-6Y-EGFR A289T: with O4'-phospho-L-tyrosine at 1016, O4'-phospho-L-tyrosine at 1069, O4'-phospho-L-tyrosine at 1092, O4'-phospho-L-tyrosine at 1110, O4'-phospho-L-tyrosine at 1172, O4'-phospho-L-tyrosine at 1197
  p-6Y-EGFR A289V: with O4'-phospho-L-tyrosine at 1016, O4'-phospho-L-tyrosine at 1069, O4'-phospho-L-tyrosine at 1092, O4'-phospho-L-tyrosine at 1110, O4'-phospho-L-tyrosine at 1172, O4'-phospho-L-tyrosine at 1197
  p-6Y-EGFR G598V: with O4'-phospho-L-tyrosine at 1016, O4'-phospho-L-tyrosine at 1069, O4'-phospho-L-tyrosine at 1092, O4'-phospho-L-tyrosine at 1110, O4'-phospho-L-tyrosine at 1172, O4'-phospho-L-tyrosine at 1197
  p-6Y-EGFR R108K: with O4'-phospho-L-tyrosine at 1016, O4'-phospho-L-tyrosine at 1069, O4'-phospho-L-tyrosine at 1092, O4'-phospho-L-tyrosine at 1110, O4'-phospho-L-tyrosine at 1172, O4'-phospho-L-tyrosine at 1197
  p-6Y-EGFR T263P: with O4'-phospho-L-tyrosine at 1016, O4'-phospho-L-tyrosine at 1069, O4'-phospho-L-tyrosine at 1092, O4'-phospho-L-tyrosine at 1110, O4'-phospho-L-tyrosine at 1172, O4'-phospho-L-tyrosine at 1197
  Dimers of ligand-responsive p-6Y-EGFR mutants = complex of 2 Ligand-responsive p-6Y-EGFR mutants:HSP90:CDC37
  Ligand-responsive p-6Y-EGFR mutants:HSP90:CDC37 = any of Ligand-responsive p-6Y-EGFR mutants resistant to non-covalent TKIs:HSP90:CDC37, Ligand-responsive p-6Y-EGFR mutants sensitive to non-covalent TKIs:HSP90:CDC37
  Ligand-responsive p-6Y-EGFR mutants resistant to non-covalent TKIs:HSP90:CDC37 = complex of HSP90, Ligand-responsive p-6Y-EGFR mutants resistant to non-covalent TKIs, CDC37 homodimer
  Ligand-responsive p-6Y-EGFR mutants sensitive to non-covalent TKIs:HSP90:CDC37 = complex of HSP90, CDC37 homodimer, Ligand-responsive p-6Y-EGFR mutants sensitive to non-covalent TKIs
References, PMID: 17349580, 15284455, 17177598, 16777603
Next: step 10, step 13, step 6, step 16, step 19

Step 6: Binding of SHC1 to p-6Y-EGFR mutants
Inputs: SHC1(1-583) [cytosol] + Ligand-responsive p-6Y-EGFR mutant dimers [plasma membrane]
Outputs: Ligand-responsive p-6Y-EGFR mutants:SHC1 [plasma membrane]
SHC1 (Src homology 2 domain-containing transforming protein) is known to bind two phosphorylated tyrosine docking sites of EGFR: Y1148 and Y1173 (corresponding to Y1172 and Y1197 when counting from the first amino acid of EGFR precursor, before the cleavage of the 24-amino acid signal peptide at the N-terminus takes place). Phosphorylation of Y1173 tyrosine residue was directly demonstrated in the following EGFR cancer mutants: EGFR L858R mutant (Sordella et al. 2004, Greulich et al. 2005); EGFR G719S mutant (Greulich et al. 2005); EGFR L747_P753delinsS mutant (Sordella et al. 2004); EGFR L747_A750delinsP (Greulich et al. 2005); EGFRvIII mutant (Han et al. 2006, Grandal et al. 2007); EGFR D770_N771insNPG mutant (Greulich et al. 2005, Xu et al. 2007); EGFR N771_H773dup mutant (Xu et al. 2007); EGFR K739_I744dup mutant (Xu et al. 2007); EGFR A767_V769dup mutant (Xu et al. 2007). Phosphorylation of Y1148 was shown in EGFRvIII mutant (Huang et al. 2007).
Besides EGFR L858R mutant, which was directly shown to bind SHC1 (Greulich et al. 2005), binding of SHC1 was not tested in other EGFR cancer mutants. Nonetheless, it is assumed that SHC1 binds EGFR cancer mutants in the same way it binds wild-type EGFR.
Where:
  Ligand-responsive p-6Y-EGFR mutants:SHC1 = complex of SHC1(1-583), Ligand-responsive p-6Y-EGFR mutant dimers
References, PMID: 17646646, 16187797, 15284455, 16969069, 17372273, 17712310
Follows, from another pathway: Trans-autophosphorylation of EGFRvIII mutant dimers (in Constitutive Signaling by EGFRvIII)
Next: step 7
Leads on, in another pathway, to: Phosphorylation of SHC1 by p-5Y-EGFRvIII (in Constitutive Signaling by EGFRvIII)

Step 7: Phosphorylation of SHC1 by ligand-responsive p-6Y-EGFR mutants
Inputs: Ligand-responsive p-6Y-EGFR mutants:SHC1 [plasma membrane] + 2 ATP [cytosol]
Outputs: Ligand-responsive p-6Y-EGFR mutants:p-Y349,350-SHC1 [plasma membrane] + 2 ADP [cytosol]
Catalysed by: Ligand-responsive p-6Y-EGFR mutants:SHC1 [plasma membrane], protein tyrosine kinase activity (EC 2.7.10.2)
Constitutive phosphorylation of SHC1 was directly demonstrated in cells expressing EGFR L858R mutant (Greulich et al. 2005). Other EGFR cancer mutants were not directly tested for their ability to phosphorylate SHC1, but are assumed to interact with SHC1 in the same way as the wild-type EGFR protein.
Where:
  Ligand-responsive p-6Y-EGFR mutants:p-Y349,350-SHC1 = complex of p-Y349,Y350-SHC1, Ligand-responsive p-6Y-EGFR mutant dimers
  p-Y349,Y350-SHC1: with O4'-phospho-L-tyrosine at 349, O4'-phospho-L-tyrosine at 350
References, PMID: 16187797
Next: step 8

Step 8: Phosphorylated SHC1 in complex with ligand-responsive p-6Y-EGFR mutants recruits GRB2:SOS1 complex
Inputs: Ligand-responsive p-6Y-EGFR mutants:p-Y349,350-SHC1 [plasma membrane] + GRB2-1:SOS1 [cytosol]
Outputs: GRB2:SOS1:Phospho-SHC1:Phospho-EGFRmutKD:HSP90:CDC37 [plasma membrane]
Recruitment of GRB2:SOS1 complex by SHC1 bound to phosphorylated dimers of EGFR cancer mutants has not been directly tested, but is assumed to happen in the same way it happens with the SHC1 bound to the phosphorylated homodimer of wild-type EGFR.
Where:
  GRB2-1:SOS1 = complex of GRB2-1, SOS1
  GRB2:SOS1:Phospho-SHC1:Phospho-EGFRmutKD:HSP90:CDC37 = complex of Ligand-responsive p-6Y-EGFR mutants:p-Y349,350-SHC1, GRB2-1:SOS1
References, PMID: 15284455, 8493579
Next: step 9

Step 9: SOS-mediated nucleotide exchange of RAS (mediated by GRB2:SOS1 in complex with phosphorylated SHC1 and ligand-responsive p-6Y-EGFR mutants)
Inputs: p21 RAS:GDP [plasma membrane] + GTP [cytosol]
Outputs: GDP [cytosol] + p21 RAS:GTP [plasma membrane]
Catalysed by: GRB2:SOS1:Phospho-SHC1:Phospho-EGFRmutKD:HSP90:CDC37 [plasma membrane], guanyl-nucleotide exchange factor activity
SOS1 is the guanine nucleotide exchange factor (GEF) for RAS. SOS1, recruited by GRB2 bound to p-SHC1:p-EGFR mutants, is assumed to activate RAS nucleotide exchange from the inactive form (bound to GDP) to an active form (bound to GTP). Although this reaction has not been shown to occur directly for EGFR cancer mutants, activation of RAF/MAP kinase cascade, through detection of phosphorylated ERK1/2, has been demonstrated in cells expressing EGFR L858R mutant (Sordella et al. 2004, Paez et al. 2004, Shimamura et al. 2005), EGFR E746_A750 mutant (Sordella et al. 2004, Shimamura et al. 2005), EGFR L747_P753delinS mutant (Sordella et al. 2004), and EGFR E746_A750del;T790M double mutant (Shimamura et al. 2005).
Where:
  p21 RAS:GDP = complex of GDP, mature p21 RAS
  mature p21 RAS = any of S-Farn-Me-PalmS KRAS4A, S-Farn-Me PalmS NRAS, S-Farn-Me-2xPalmS HRAS, S-Farn-Me KRAS4B
  S-Farn-Me-PalmS KRAS4A: with S-farnesyl-L-cysteine methyl ester at 186, S-palmitoyl-L-cysteine at 180
  S-Farn-Me PalmS NRAS: with S-farnesyl-L-cysteine methyl ester at 186, S-palmitoyl-L-cysteine at 181
  S-Farn-Me-2xPalmS HRAS: with S-farnesyl-L-cysteine methyl ester at 186, S-palmitoyl-L-cysteine at 181, S-palmitoyl-L-cysteine at 184
  S-Farn-Me KRAS4B: with S-farnesyl-L-cysteine methyl ester at 185
  p21 RAS:GTP = complex of GTP, mature p21 RAS
References, PMID: 15118125, 15284455, 16024644

Step 10: Binding of GRB2:GAB1 complex to ligand-responsive p-6Y-EGFR mutants
Inputs: GRB2:GAB1 [cytosol] + Ligand-responsive p-6Y-EGFR mutant dimers [plasma membrane]
Outputs: Ligand-responsive p-6Y-EGFR mutants:GRB2:GAB1 [plasma membrane]
Direct binding of GRB2:GAB1 complex to phosphorylated homodimers of EGFR cancer mutants has not been tested. This complex is recruted to EGFR via GRB2 binding to phosphorylated tyrosine residues Y1068 and Y1086 (corresponding to Y1092 and Y1110, respectively, when counting from the first amino acid of the EGFR precursor, prior to cleavage of the 24-amino acid signal peptide at the N-terminus). Phosphorylation of Y1068 (i.e. Y1092) has been directly demonstrated in the following EGFR cancer mutants: EGFR L858R mutant (Sordella et al. 2004, Lynch et al. 2004, Greulich et al. 2005, Yang et al. 2006, Choi et al. 2007); EGFR G719S mutant (Greulich et al. 2005, Choi et al. 2007); EGFR L747_P753insS mutant (Sordella et al. 2004, Lynch et al. 2004, Choi et al. 2007); EGFR L747_A750delinsP (Greulich et al. 2005); EGFR L747_S752del mutant (Pao et al. 2004); EGFR L861Q mutant (Lee et al. 2006, Yang et al. 2006); EGFRvIII mutant (Huang et al. 2007); EGFR A289V mutant (Lee et al. 2006); EGFR G598V mutant (Lee et al. 2006); EGFR R108K mutant (Lee et al. 2006); EGFR T263P mutant (Lee et al. 2006); EGFR D770_N771insNPG mutant (Greulich et al. 2005, Xu et al. 2007); EGFR N771_H773dup mutant (Xu et al. 2007); EGFR K739_I744dup mutant (Xu et al. 2007); EGFR A767_V769dup mutant (Xu et al. 2007).
Where:
  GRB2:GAB1 = complex of GAB1, GRB2-1
  Ligand-responsive p-6Y-EGFR mutants:GRB2:GAB1 = complex of GRB2:GAB1, Ligand-responsive p-6Y-EGFR mutant dimers
References, PMID: 17646646, 15118073, 16187797, 16953218, 15284455, 17177598, 15329413, 17712310, 16849543
Follows, from another pathway: Trans-autophosphorylation of EGFRvIII mutant dimers (in Constitutive Signaling by EGFRvIII)
Next: step 11

Step 11: Binding of PI3K to complex of GRB2:GAB1 and ligand-responsive p-6Y-EGFR mutants
Inputs: Ligand-responsive p-6Y-EGFR mutants:GRB2:GAB1 [plasma membrane] + PIK3CA:PIK3R1 [cytosol]
Outputs: Ligand-responsive p-6Y-EGFR mutants:GRB2:GAB1:PI3K [plasma membrane]
EGFR cancer mutants are assumed to recruit the PI3K complex PIK3CA:PIK3R1 in a manner similar to wild-type EGFR.
Where:
  PIK3CA:PIK3R1 = complex of PIK3CA, PIK3R1
  Ligand-responsive p-6Y-EGFR mutants:GRB2:GAB1:PI3K = complex of Ligand-responsive p-6Y-EGFR mutants:GRB2:GAB1, PIK3CA:PIK3R1
References, PMID: 15284455
Next: step 12

Step 12: Conversion of PIP2 to PIP3 by PI3K bound to ligand-responsive p-6Y-EGFR mutants
Inputs: PIP2 [plasma membrane] + ATP [cytosol]
Outputs: PIP3 [plasma membrane] + ADP [cytosol]
Catalysed by: Ligand-responsive p-6Y-EGFR mutants:GRB2:GAB1:PI3K [plasma membrane], 1-phosphatidylinositol-4,5-bisphosphate 3-kinase activity (EC 2.7.1.153)
The kinase activity of PI3K mediates the phosphorylation of PIP2 to form PIP3. It is assumed that EGFR cancer mutants induce PI3K/AKT signaling in a manner similar to wild-type EGFR. Phosphorylation of AKT on serine residue S473, and therby activation of PI3K/AKT signaling cascade, has been directly demonstrated in cells expressing the following EGFR cancer mutants: EGFR L858R mutant (Sordella et al. 2004, Paez et al. 2004, Greulich et al. 2005, Shimamura et al. 2005); EGFR G719S mutant (Greulich et al. 2005); EGFR E746_A750del mutant (Sordella et al. 2004, Shimamura et al. 2005); EGFR L747_P753insS mutant (Sordella et al. 2004); EGFR L747_A750delinsP mutant (Greulich et al. 2005); EGFR L861Q mutant (Lee et al. 2006); EGFR D770_N771insNPG mutant (Greulich et al. 2005, Xu et al. 2007); EGFR N771_H773dup mutant (Xu et al. 2007); EGFR K739_I744dup mutant (Xu et al. 2007); EGFR A767_V769dup mutant (Xu et al. 2007); EGFR E746_A750del;T790M double mutant (Shimamura et al. 2005).
Where:
  PIP2 = 1-phosphatidyl-1D-myo-inositol 4,5-bisphosphate(5-)
  PIP3 = 1-phosphatidyl-1D-myo-inositol 3,4,5-trisphosphate(7-)
References, PMID: 15118125, 16187797, 15284455, 16024644, 17177598, 17712310

Step 13: PLCG1 binds to ligand-responsive p-6Y-EGFR mutants
Inputs: PLCG1 + Ligand-responsive p-6Y-EGFR mutant dimers
Outputs: Phospho-EGFRmutKD:PLCgamma1
Compartment: plasma membrane
Tyrosine residue Y992 (corresponding to Y1016 when counting from the first amino acid of the EGFR precursor, prior to cleavage of the 24-amino acid signal peptide at the N-terminus), a docking site for PLC-gamma 1 (PLCG1), is phosphorylated in EGFR cancer mutants and expected to recruit PLC-gamma 1 in the same way as the wild-type EGFR receptor. Phosphorylation of Y992 (corresponding to Y1016 when counting from the first amino acid of the EGFR precursor, prior to cleavage of the 24-amino acid signal peptide at the N-terminus) has been directly demonstrated for the following EGFR cancer mutants: EGFR L858R mutant (Sordella et al. 2004, Choi et al. 2007); EGFR G719S mutant (Choi et al. 2007); EGFR L747_P753delinsS mutant (Sordella et al. 2004, Choi et ak, 2007); EGFR L861Q mutant (Choi et al. 2007); EGFRvIII mutant (Grandal et al. 2007); EGFR A289V mutant (Lee et al. 2006); EGFR D770_N771insNPG mutant (Xu et al. 2007); EGFR N771_H773dup mutant (Xu et al. 2007); EGFR K739_I744dup mutant (Xu et al. 2007); EGFR A767_V769dup mutant (Xu et al. 2007).
Where:
  Phospho-EGFRmutKD:PLCgamma1 = complex of PLCG1, Ligand-responsive p-6Y-EGFR mutant dimers
References, PMID: 16953218, 16187797, 15284455, 17177598, 17712310
Follows, from another pathway: Trans-autophosphorylation of EGFRvIII mutant dimers (in Constitutive Signaling by EGFRvIII)
Next: step 14

Step 14: Phosphorylation of PLCG1 by ligand-responsive p-6Y-EGFR mutants
Inputs: Phospho-EGFRmutKD:PLCgamma1 [plasma membrane] + 4 ATP [cytosol]
Outputs: 4 ADP [cytosol] + Ligand-responsive p-6Y-EGFR mutants:p-Y472,771,783,1254-PLCG1 [plasma membrane]
Catalysed by: Phospho-EGFRmutKD:PLCgamma1 [plasma membrane], protein tyrosine kinase activity (EC 2.7.10.2)
Once recruited, PLC-gamma 1 is assumed to be phosphorylated by EGFR cancer mutants in the same way it is phosphorylated by the wild-type EGFR.
Where:
  Ligand-responsive p-6Y-EGFR mutants:p-Y472,771,783,1254-PLCG1 = complex of p-PLCG1, Ligand-responsive p-6Y-EGFR mutant dimers
  p-PLCG1: with O4'-phospho-L-tyrosine at 472, O4'-phospho-L-tyrosine at 771, O4'-phospho-L-tyrosine at 783, O4'-phospho-L-tyrosine at 1253
References, PMID: 2472219, 1689311
Next: step 15

Step 15: Dissociation of phosphorylated PLCG1 from ligand-responsive p-6Y-EGFR mutants
Inputs: Ligand-responsive p-6Y-EGFR mutants:p-Y472,771,783,1254-PLCG1
Outputs: p-PLCG1 + Ligand-responsive p-6Y-EGFR mutant dimers
Compartment: plasma membrane
Once phosphorylated, PLC-gamma 1 is expected to dissociate from phosphorylated EGFR cancer mutants and induce downstream signaling in the same way it does when activated by the wild-type EGFR. However, except for the phosphorylation of PLCG1 binding site in EGFR cancer mutants, other events involved in activation of PLCG1 signaling have not been studied in cells expressing EGFR cancer mutants.
References, PMID: 15284455

Step 16: Binding of CBL to ligand-responsive p-6Y-EGFR mutants
Inputs: 2 CBL [cytosol] + Ligand-responsive p-6Y-EGFR mutant dimers [plasma membrane]
Outputs: Ligand-responsive p-6Y-EGFR mutants:CBL [plasma membrane]
CBL binds to phosphorylated tyrosine Y1069 (i.e. Y1045 in the mature protein) residue of EGFR cancer mutants. Phosphorylation of Y1045 (corresponding to Y1069 when counting from the first amino acid of the EGFR precursor, prior to cleavage of the 24-amino acid signal peptide at the N-terminus) has been directly demonstrated in the following EGFR cancer mutants: EGFR L858R mutant (Greulich et al. 2005, Choi et al. 2007); EGFR G719S mutant (Sordella et al. 2004, Greulich et al. 1005, Choi et al. 2007); EGFR L747_P753delinsS mutant (Sordella et al. 2004, Choi et al. 2007); EGFR L747_A750delinsP mutant (Greulich et al. 2005); EGFR L861Q mutant (Choi et al. 2007); EGFR A289V mutant (Lee et al. 2006); EGFR G598V mutant (Lee et al. 2006); EGFR R108K mutant (Lee et al. 2006); EGFR D770_N771insNPG mutant (Greulich et al. 2005; Xu et al. 2007); EGFR K739_I744dup mutant (Xu et al. 2007); EGFR A767_V769dup mutant (Xu et al. 2007). Very little if any phosphorylation of Y1045 was shown in EGFR T263P mutant (Lee et al. 2006) and EGFR N771_H773dup mutant (Xu et al. 2007). Direct binding of CBL was demonstrated for the EGFR L858R mutant (Yang et al. 2006, Padron et al. 2007) and EGFR E746_A750del mutant (Padron et al. 2007). In EGFRvIII mutant, Y1045 (Y1069) is not phosphorylated (Han et al. 2006, Grandal et al. 2007). Han et al. detected no CBL binding to EGFRvIII mutant (Han et al. 2006), while Grandal et al. detected very little binding, which they explained by indirect recruitment of CBL to EGFRvIII through GRB2 (Grandal et al. 2007).
Where:
  Ligand-responsive p-6Y-EGFR mutants:CBL = complex of 2 CBL, Ligand-responsive p-6Y-EGFR mutant dimers
References, PMID: 17699773, 16187797, 16953218, 15284455, 16969069, 17177598, 17372273, 17712310, 16849543
Next: step 17

Step 17: Phosphorylation of CBL by ligand-responsive p-6Y-EGFR mutants
Inputs: Ligand-responsive p-6Y-EGFR mutants:CBL [plasma membrane] + 2 ATP [cytosol]
Outputs: Ligand-responsive p-6Y-EGFR mutants:p-Y371-CBL [plasma membrane] + 2 ADP [cytosol]
Catalysed by: Ligand-responsive p-6Y-EGFR mutants:CBL [plasma membrane], protein tyrosine kinase activity (EC 2.7.10.2)
EGFR L858R mutant was shown to directly phosphorylate CBL on tyrosine residue Y371. Other EGFR cancer mutants with phosphorylation of tyrosine Y1069 (i.e. Y1045 in the mature protein) are assumed to bind and phosphorylate CBL in a manner similar to the wild-type EGFR.
Where:
  Ligand-responsive p-6Y-EGFR mutants:p-Y371-CBL = complex of Ligand-responsive p-6Y-EGFR mutant dimers, 2 p-Y371-CBL
  p-Y371-CBL: with O4'-phospho-L-tyrosine at 371
References, PMID: 16849543
Next: step 18

Step 18: Inefficient ubiquitination of ligand-responsive p-6Y-EGFR mutants by p-Y371-CBL
Inputs: Ligand-responsive p-6Y-EGFR mutants:p-Y371-CBL [plasma membrane] + 2 ubiquitin [cytosol]
Catalysed by: Ligand-responsive p-6Y-EGFR mutants:p-Y371-CBL [plasma membrane], ubiquitin protein ligase activity (EC 2.3.2.-)
Inhibitors (-): Ligand-responsive p-6Y-EGFR mutants:CBL [plasma membrane]
Phosphorylated CBL does not ubiquitinate EGFR kinase domain mutants efficiently, which enables mutant proteins to escape degradation. There are indications that phosphorylated CBL shows decreased affinity for EGFR kinase domain mutants compared to wild-type EGFR proteins, and quickly dissociates, before ubiquitination is completed. This decreased affinity may be due to altered structure of EGFR kinase domain mutants or to the presence of the chaperone protein HSP90 in complex with the mutant protein. Weaker afinity for phosphorylated CBL was directly demonstrated for EGFR L858R mutant (Yang et al. 2006), and poor ubiquitination inspite of CBL binding was shown for EGFR L858R and EGFR E746_A750del mutants (Yang et al. 2006, Padron et al. 2007). Association of HSP90 with active dimers of phospho-EGFR KD mutants negatively affects phospho-CBL-mediated ubiquitination of EGFR. Binding of HSP90 may decrease the affinity of active dimers of phospho-EGFR KD mutants for phospho-CBL, so that CBL dissociates from the complex upon phosphorylation and cannot perform ubiquitination.
Where:
  ubiquitin = any of RPS27A(1-76), UBA52(1-76), UBB(1-76), UBB(77-152), UBB(153-228), UBC(1-76), UBC(77-152), UBC(153-228), UBC(229-304), UBC(305-380), UBC(381-456), UBC(457-532), UBC(533-608), UBC(609-684)
References, PMID: 17699773, 16849543

Step 19: Binding of GRB2:SOS1 to ligand-responsive p-6Y-EGFR mutants
Inputs: GRB2-1:SOS1 [cytosol] + Ligand-responsive p-6Y-EGFR mutant dimers [plasma membrane]
Outputs: GRB2:SOS1:Phospho-EGFRmutKD:HSP90:CDC37 [plasma membrane]
Direct binding of GRB2:SOS1 complex to phosphorylated homodimers of EGFR cancer mutants has not been tested. GRB2 binds to phosphorylated tyrosine residues Y1068 and Y1086 (corresponding to Y1092 and Y1110, respectively, when counting from the first amino acid of the EGFR precursor, prior to cleavage of the 24-amino acid signal peptide at the N-terminus). Phosphorylation of Y1068 (i.e. Y1092) has been directly demonstrated in the following EGFR cancer mutants: EGFR L858R mutant (Sordella et al. 2004, Lynch et al. 2004, Greulich et al. 2005, Yang et al. 2006, Choi et al. 2007); EGFR G719S mutant (Greulich et al. 2005, Choi et al. 2007); EGFR L747_P753insS mutant (Sordella et al. 2004, Lynch et al. 2004, Choi et al. 2007); EGFR L747_A750delinsP (Greulich et al. 2005); EGFR L747_S752del mutant (Pao et al. 2004); EGFR L861Q mutant (Lee et al. 2006, Yang et al. 2006); EGFRvIII mutant (Huang et al. 2007); EGFR A289V mutant (Lee et al. 2006); EGFR G598V mutant (Lee et al. 2006); EGFR R108K mutant (Lee et al. 2006); EGFR T263P mutant (Lee et al. 2006); EGFR D770_N771insNPG mutant (Greulich et al. 2005, Xu et al. 2007); EGFR N771_H773dup mutant (Xu et al. 2007); EGFR K739_I744dup mutant (Xu et al. 2007); EGFR A767_V769dup mutant (Xu et al. 2007).
Where:
  GRB2:SOS1:Phospho-EGFRmutKD:HSP90:CDC37 = complex of GRB2-1:SOS1, Ligand-responsive p-6Y-EGFR mutant dimers
References, PMID: 17646646, 15118073, 16187797, 16953218, 15284455, 17177598, 17712310, 15329413, 16849543
Follows, from another pathway: Trans-autophosphorylation of EGFRvIII mutant dimers (in Constitutive Signaling by EGFRvIII)
Next: step 20

Step 20: SOS-mediated nucleotide exchange of RAS (mediated by GRB2:SOS1 in complex with ligand-responsive p-6Y-EGFR mutants)
Inputs: p21 RAS:GDP [plasma membrane] + GTP [cytosol]
Outputs: GDP [cytosol] + p21 RAS:GTP [plasma membrane]
Catalysed by: GRB2:SOS1:Phospho-EGFRmutKD:HSP90:CDC37 [plasma membrane], guanyl-nucleotide exchange factor activity
Based on the wild-type EGFR signaling, it is assumed that the guanine nucleotide exchange factor SOS1 interacts with phosphorylated EGFR mutants through the adaptor protein, GRB2. Upon formation of this complex, SOS1 activates RAS by promoting GDP release and GTP binding. Although this reaction has not been directly confirmed for EGFR cancer mutants, activation of RAF/MAP kinase cascade has been demonstrated, through detection of phosphorylated ERK1/2, in cells expressing EGFR L858R mutant (Sordella et al. 2004, Paez et al. 2004, Shimamura et al. 2005), EGFR E746_A750del mutant (Sordella et al. 2004, Shimamura et al. 2005), EGFR L747_P753delinsS mutant (Sordella et al. 2004) and EGFR E746_A750del;T790M double mutant (Shimamura et al. 2005).
References, PMID: 15118125, 15284455, 16024644

Step 21: Non-covalent tyrosine kinase inhibitors bind and inactivate sensitive ligand-responsive EGFR cancer mutants
Inputs: Active dimers of ligand-responsive EGFR mutants [plasma membrane] + 2 Reversible EGFR TKIs [cytosol]
Outputs: Resistant ligand-responsive EGFR mutants [plasma membrane] + Sensitive ligand-responsive EGFR mutants:Non-covalent EGFR TKIs [plasma membrane]
Non-covalent (reversible) tyrosine kinase inhibitors (TKIs), erlotinib, gefitinib, lapatinib and vandetanib, selectively inhibit EGFR-stimulated tumor cell growth by blocking EGFR mutant autophosphorylation through competitive inhibition of ATP binding to the kinase domain. A number of EGFR kinase domain mutants and extracellular domain point mutants show increased senistivity to non-covalent TKIs compared with the wild-type EGFR. EGFR kinase domain mutants may be resistant to non-covalent TKIs due to primary or secondary mutations in the kinase domain that increase the affinity of the kinase domain for ATP, such as small insertions within exon 20, and substituion of threonine 790 with methionine (T790M).
Where:
  Reversible EGFR TKIs = any of Reversible EGFR-specific TKIs, Reversible anti-EGFRplus TKIs
  Reversible EGFR-specific TKIs = any of Tarceva, Iressa
  Tarceva = erlotinib [Guide to Pharmacology:4920]
  Iressa = gefitinib [Guide to Pharmacology:4941]
  Reversible anti-EGFRplus TKIs = any of Tykerb, ZD6474
  Tykerb = lapatinib [Guide to Pharmacology:5692]
  ZD6474 = vandetanib [Guide to Pharmacology:5717]
  Resistant ligand-responsive EGFR mutants = any of Dimers of EGF:Ligand-responsive EGFR mutants resistant to non-covalent TKIs, Dimers of ligand-responsive EGFR mutants resistant to non-covalent TKIs
  Dimers of EGF:Ligand-responsive EGFR mutants resistant to non-covalent TKIs = complex of 2 EGF:Ligand-responsive EGFR mutants resistant to non-covalent TKIs:HSP90:CDC37
  Dimers of ligand-responsive EGFR mutants resistant to non-covalent TKIs = complex of 2 Ligand-responsive EGFR mutants resistant to non-covalent TKIs:HSP90:CDC37
  Sensitive ligand-responsive EGFR mutants:Non-covalent EGFR TKIs = complex of Active dimers of ligand-responsive EGFR mutants sensitive to non-covalent TKIs, 2 Reversible EGFR TKIs
  Active dimers of ligand-responsive EGFR mutants sensitive to non-covalent TKIs = any of Dimers of EGF:Ligand-responsive EGFR mutants sensitive to non-covalent TKIs, Dimers of ligand-responsive EGFR mutants sensitive to non-covalent TKIs
  Dimers of EGF:Ligand-responsive EGFR mutants sensitive to non-covalent TKIs = complex of 2 EGF:Ligand-responsive EGFR mutants sensitive to non-covalent TKIs:HSP90:CDC37
  Dimers of ligand-responsive EGFR mutants sensitive to non-covalent TKIs = complex of 2 Ligand-responsive EGFR mutants sensitive to non-covalent TKIs:HSP90:CDC37
References, PMID: 17349580, 17177598
Next: step 22

Step 22: Covalent tyrosine kinase inhibitors bind and inactivate EGFR kinase domain mutant dimers resistant to non-covalent tyrosine kinase inhibitors
Inputs: Resistant ligand-responsive EGFR mutants [plasma membrane] + 2 Irreversible EGFR TKIs [cytosol]
Outputs: Resistant ligand-responsive EGFR mutants:Covalent EGFR TKIs [plasma membrane]
Covalent (irreversible) tyrosine kinase inhibitors (TKIs), pelitinib, WZ4002, HKI-272, canertinib and afatinib, form a covalent bond with the EGFR cysteine residue C397 and inhibit trans-autophosphorylation of mutants resistant to non-covalent TKIs. However, effective concentrations of covalent TKIs also inhibit wild type EGFR, resulting in severe side effects. Hence, covalent TKIs have not shown much promise as therapeutics.
Where:
  Irreversible EGFR TKIs = any of Irreversible EGFR-specific TKIs, Irreversible anti-EGFRplus TKIs
  Irreversible EGFR-specific TKIs = any of EKB-569, WZ4002
  EKB-569 = pelitinib [Guide to Pharmacology:7644]
  WZ4002 = WZ4002 [Guide to Pharmacology:9176]
  Irreversible anti-EGFRplus TKIs = any of HKI-272, CI-1033, Afatinib
  HKI-272 = neratinib [Guide to Pharmacology:5686]
  CI-1033 = canertinib [Guide to Pharmacology:5675]
  Afatinib = afatinib [Guide to Pharmacology:5667]
  Resistant ligand-responsive EGFR mutants:Covalent EGFR TKIs = complex of Resistant ligand-responsive EGFR mutants, 2 Irreversible EGFR TKIs
References, PMID: 20033049, 20966921

Step 23: HSP90 is inactivated by binding to benzaquinoid ansamycins
Inputs: HSP90 + 2 Benzoquinoid ansamycins
Outputs: HSP90:Benzoquinoid ansamycins
Compartment: cytosol
Benzoquinoid ansamycins (geldanamycin, herbimycin, and geldanamycin derivatives 17-AAG, 17-DMAG and IPI-504) are antitumor antibiotics that inactivate HSP90 by binding to its substrate-binding pocket.
Where:
  Benzoquinoid ansamycins = any of 17-AAG, 17-DMAG, Geldanamycin, herbimycin, IPI-504
  17-AAG = tanespimycin [Guide to Pharmacology:7751]
  17-DMAG = alvespimycin [Guide to Pharmacology:9828]
  Geldanamycin = geldanamycin [Guide to Pharmacology:9829]
  herbimycin = herbimycin A [Guide to Pharmacology:5984]
  IPI-504 = retaspimycin hydrochloride [Guide to Pharmacology:9827]
  HSP90:Benzoquinoid ansamycins = complex of HSP90, 2 Benzoquinoid ansamycins
References, PMID: 9108479

Genes (19): CBL, CDC37, EGF, EGFR, GAB1, GRB2, HRAS, HSP90AA1, KRAS, NRAS, PIK3CA, PIK3R1, PLCG1, RPS27A, SHC1, SOS1, UBA52, UBB, UBC